Pathway: alginate biosynthesis
Organism: Pseudomonas fluorescens

Class: Glycan biosynthesis

Member: Alginate biosynthesis protein AlgF, gene algF, UniProt P59791
  Location: Periplasm
  Function: Together with AlgI and AlgJ, forms an inner membrane complex which probably interacts with the alginate polymerization-transport complex and adds acetyl groups at the O-2 and O-3 positions of mannuronate residues. Acetylation of alginate is important for the architecture of biofilms and increases the ability of alginate to act as a defense barrier (By similarity).
Member: Mannuronan C5-epimerase, gene algG, UniProt P59828, EC 5.1.3.37
  [(1->4)-beta-D-mannuronosyl](n) = [alginate](n) [RHEA:45572] PMID:11707327
  Location: Periplasm
  Function: Catalyzes the epimerization of beta-D-mannuronate to alpha-L-guluronate during the synthesis of the linear polysaccharide alginate (PubMed:11707327). In addition, is part of a periplasmic protein complex that protects alginate from degradation by AlgL by channeling the newly formed alginate polymer through a scaffold that transfers the alginate polymer through the periplasmic space to the outer membrane secretin AlgE (PubMed:12775688).
  Evidence for the pathway: curator inference
Member: Probable alginate O-acetylase AlgI, gene algI, UniProt P59789, EC 2.3.1.-
  Location: Cell inner membrane; Multi-pass membrane protein
  Function: Together with AlgJ and AlgF, forms an inner membrane complex which probably interacts with the alginate polymerization-transport complex and adds acetyl groups at the O-2 and O-3 positions of mannuronate residues. Acetylation of alginate is important for the architecture of biofilms and increases the ability of alginate to act as a defense barrier (By similarity).
Member: Probable alginate O-acetylase AlgJ, gene algJ, UniProt P59792, EC 2.3.1.-
  Location: Cell inner membrane; Peripheral membrane protein; Periplasmic side. Periplasm
  Function: Together with AlgI and AlgF, forms an inner membrane complex which probably interacts with the alginate polymerization-transport complex and adds acetyl groups at the O-2 and O-3 positions of mannuronate residues. Acetylation of alginate is important for the architecture of biofilms and increases the ability of alginate to act as a defense barrier (By similarity).
Member: Alginate biosynthesis protein AlgX, gene algX, UniProt P59788, EC 2.3.1.-
  Location: Periplasm
  Function: Plays two roles in the biosynthesis of the exopolysaccharide alginate: protects alginate from degradation as the polymer traverses the periplasm, and also plays a role in its O-acetylation. Probably has acetyltransferase activity in vivo (By similarity).
